Chorismate mutase (ARO7, YPR060C, UniProt P32178); also called CM

Organism: Saccharomyces cerevisiae S288C
EC: 5.4.99.5
General function: Involved in chorismate mutase activity
Specific function: Chorismate = prephenate

Reactions
Chorismate => Prephenate

Pathways
Phenylalanine metabolism (PW002437); Phenylalanine metabolism (ec00360); Phenylalanine, tyrosine and tryptophan biosynthesis (ec00400)

Metabolites
Chorismate; Prephenate

Gene Ontology
Function: catalytic activity; isomerase activity; intramolecular transferase activity; chorismate mutase activity
Process: chorismate metabolic process; metabolic process; cellular metabolic process; cellular amino acid and derivative metabolic process; cellular amino acid metabolic process; cellular amino acid biosynthetic process; organic acid metabolic process; oxoacid metabolic process; carboxylic acid metabolic process; aromatic amino acid family biosynthetic process; dicarboxylic acid metabolic process

References
PMID 2646272, PMID 9169875, PMID 17322287, PMID 7971967, PMID 8622937, PMID 9384560